THBS1: pathway-derived functional interactions
Reactome functional interaction network. Organism: Homo sapiens.

THBS1 is acted on by [catalysis] B3GLCT, POFUT2, TP53, TP63, TP73.
THBS1 is acted on by [expression control] CEBPB, EGR1, EP300, FOS, GATA2, JUND, MEF2A, MEF2C, MYC, RAD21, SP1, SRF, STAT1, TCF12, TFAP2A, USF1, USF2, WT1.
THBS1 is functionally linked, without direction, to [same complex, shared input] CD47, ITGA2B, ITGA3, ITGA4, ITGA6, ITGB1, ITGB3, PDGFA, PDGFB, SDC1, SDC4.
THBS1 is functionally linked, without direction, to [shared input] VCAM1.